The hexosamine biosynthesis pathway (HBP) and protein O-GlcNAcylation
Protein O-GlcNAcylation: a new signaling paradigm for the cardiovascular system. Boglarka Laczy, et al. Am J Physiol Heart Circ Physiol. 2009 Jan;296(1):H13-H28. PMC2637779, F1

The hexosamine biosynthesis pathway (HBP) and protein O-GlcNAcylation. Glucose imported into cells is rapidly phosphorylated to glucose-6-phosphate (glucose-6-P) and converted to fructose-6-phosphate (fructose-6-P), which is metabolized to glucosamine-6-phosphate by l-glutamine-d-fructose 6-phosphate amidotransferase (GFAT), resulting in the synthesis of UDP-N-acetylglucosamine (UDP-GlcNAc). GFAT can be inhibited by the glutamine analogs 6-diazo-5-oxo-l-norleucine (DON) and O-diazoacetyl-l-serine (azaserine). Flux through the HBP can be increased with glucosamine, which bypasses GFAT. UDP-GlcNAc is a sugar donor for classical glycosylation reactions in the endoplasmic reticulum (ER) and Golgi apparatus and is also the obligatory substrate for uridine-diphospho-N-acetylglucosamine:polypeptide β-N-acetylglucosaminyltransferase (OGT), leading to the formation of O-linked β-N-acetylglucosamine (O-GlcNAc)-modified proteins. β-N-acetylglucosaminidase (O-GlcNAcase) catalyzes the removal of O-GlcNAc from proteins. The level of O-GlcNAc on proteins can be blocked by inhibiting OGT with the uridine analog alloxan or with 2[(4-chlorophenyl)imino]tetrahydro-4-oxo-3-[2-tricyclo(3.3.1.13.7)dec-1-ylethel] (TTO4), whereas O-GlcNAcylation of proteins can be rapidly increased by inhibiting O-GlcNAcase with O-(2-acetamido-2-deoxy-d-glucopyranosylidene)amino-N-phenylcarbamate (PUGNAc) or with 1,2 dideoxy-2-methyl-d-glucopyranoso(2,1-d)-2-thiazoline (NAG-thiazoline). S/T, serine/threonine.

Candidate Homo sapiens genes, from OCR of the figure and alias matching: OGT, GFPT1
